Regulatory interactions of Usv101
Computational Analysis Reveals a Key Regulator of Cryptococcal Virulence and Determinant of Host Response. Stacey R. Gish, et al. mBio. 2016 Mar-Apr;7(2):e00313-16. PMC4850258, FIG 5

Regulatory interactions of Usv101. (A) Capsule-involved regulators of USV101, GAT201, or RIM101 as determined by the NetProphet network (see in the supplemental material) and their temporal expression patterns during 24 h of capsule induction. Targets of the node labeled “cAMP pathway” are regulated by both Pkr1 (the repressive subunit of the heterotetrameric complex) and Cac1 (the adenylate cyclase catalytic subunit) in opposite directions. Inside that node, the estimated activity of the cAMP pathway is plotted against time (see for details). (B) Usv101 regulation of targets required for normal capsule growth. Shown are direct, functional targets of Usv101 under noninducing conditions (top center), 90 min after shifting to inducing conditions (bottom right), and 24 h after shifting to induction conditions (bottom left). All targets shown are required for normal capsule growth and either were bound by Usv101 in one of our ChiP-seq experiments or showed a strong potential for binding by Usv101 (based on their promoter sequences and the Usv101 binding motif we recovered from ChIP-seq). Targets that met those criteria are shown as being regulated at a given time if they were differentially expressed between wild-type and usv101Δ cells at that time point. Round nodes, target genes encoding TFs; square nodes, non-TF target genes; blue nodes, corresponding mutants are hypocapsular; yellow nodes, corresponding mutants are hypercapsular; arrowheaded lines, activation; T-headed lines, repression.

Possible Homo sapiens genes, matched automatically to the figure's text: CIRSR, SP1, GPR4, UXS1
